EC 3.6.4.10: non-chaperonin molecular chaperone ATPase (BRENDA) (part 2 of 6)

Kim, D.Y.; Kim, K.K. Crystal structure of ClpX molecular chaperone from Helicobacter pylori (2003), J. Biol. Chem., 278, 50664-50670.
Organisms: Helicobacter pylori
Natural substrates and products: ATP + H2O -> ADP + phosphate
Crystal structure: recombinant ClpX lacking the N-terminal Cys cluster domain, i.e. residues 71-446, hanging drop vapor diffusion at 22°C, reservoir solution contains 100 mM imidazole, pH 8.0, 1 M (NH4)2HPO4 and 200 mM NaCl, to obtain crystals of ClpX complexed with nucleotides, 5 mM ADP or ATPgammaS and MgCl2 are added, crystals diffract to 2.6 A
Cloning: expression of ClpX lacking the N-terminal Cys cluster domain, i.e. residues 71-446 in Escherichia coli
Purification: recombinant ClpX lacking the N-terminal Cys cluster domain, i.e. residues 71-446, Q-Sepharose, Superdex-200
Names used: ClpX

Tupling, A.R.; Gramolini, A.O.; Duhamel, T.A.; Kondo, H.; Asahi, M.; Tsuchiya, S.C.; Borrelli, M.J.; Lepock, J.R.; Otsu, K.; Hori, M.; MacLennan, D.H.; Green, H.J. HSP70 binds to the fast-twitch skeletal muscle sarco(endo)plasmic reticulum Ca2+-ATPase (SERCA1a) and prevents thermal inactivation (2004), J. Biol. Chem., 279, 52382-52389.
Organisms: Homo sapiens, Rattus norvegicus
Substrates and products: ATP + H2O -> ADP + phosphate (HSP70 can bind to sarco(endo)plasmic reticulum Ca2+-ATPase (SERCA1a) and, depending on the severity of heat stress, protect SERCA1a function by stabilizing the nucleotide binding N-domain) [Homo sapiens, Rattus norvegicus]
Names used: Hsp70 [Homo sapiens, Rattus norvegicus]

Grimminger, V.; Richter, K.; Imhof, A.; Buchner, J.; Walter, S. The prion curing agent guanidinium chloride specifically inhibits ATP hydrolysis by Hsp104 (2004), J. Biol. Chem., 279, 7378-7383.
Organisms: Saccharomyces cerevisiae
Natural substrates and products: ATP + H2O -> ADP + phosphate
Inhibitors (-): Guanidinium chloride (approx. 50% uncompetitive inhibition above 0.5 mM)
KM: 11 mM for ATP (30°C, pH 7.5)
kcat: 1.2 s-1 for ATP (30°C, pH 7.5)
Cloning: expression in Escherichia coli
Purification: recombinant Hsp104
Names used: Hsp104

Zeng, X.C.; Bhasin, S.; Wu, X.; Lee, J.G.; Maffi, S.; Nichols, C.J.; Lee, K.J.; Taylor, J.P.; Greene, L.E.; Eisenberg, E. Hsp70 dynamics in vivo: effect of heat shock and protein aggregation (2004), J. Cell Sci., 117, 4991-5000.
Organisms: Homo sapiens
Natural substrates and products: ATP + H2O -> ADP + phosphate
Localisation: cytosol; nucleus (accumulation during heat shock)
Variants: K71E (no ATPase activity)
Cloning: expression of GFP-Hsp70 fusion protein in HeLa cells
Names used: Hsp70

Place, S.P.; Hofmann, G.E. Temperature interactions of the molecular chaperone Hsc70 from the eurythermal marine goby Gillichthys mirabilis (2001), J. Exp. Biol., 204, 2675-2682.
Organisms: Gillichthys mirabilis
Protein: marine gobi
Natural substrates and products: ATP + H2O -> ADP + phosphate
Activators (+): unfolded protein (reduced carboxymethylated alpha-lactalbumin, 0.08 mM, 28% stimulation above intrinsic activity)
Localisation: cytosol
Source tissue: skeletal muscle (white)
Subunits: x * 70000, immunoblot, two-dimensional SDS-PAGE
Molecular weight: 70000 Da (x * 70000, immunoblot, two-dimensional SDS-PAGE)
Temperature range: 10-45 °C (approx. 12fold increase in reaction rate between 10°C and 15°C, approx. 4fold increase in reaction rate between 25°C and 35°C)
Thermal stability: 50-63 °C (no loss of activity after 60 min); 65-80 °C (almost complete loss of activity after 60 min)
Purification: DEAE-Sephacel, ATP-agarose
Names used: Hsc70

Groemping, Y.; Klostermeier, D.; Herrmann, C.; Veit, T.; Seidel, R.; Reinstein, J. Regulation of ATPase and chaperone cycle of DnaK from Thermus thermophilus by the nucleotide exchange factor GrpE (2001), J. Mol. Biol., 305, 1173-1183.
Organisms: Thermus thermophilus
Natural substrates and products: ATP + H2O -> ADP + phosphate
Activators (+): GrpE (co-chaperone GrpE stimulates nucleotide exchange 80000fold)
Names used: DnaK

McLaughlin, S.H.; Ventouras, L.A.; Lobbezoo, B.; Jackson, S.E. Independent ATPase activity of hsp90 subunits creates a flexible assembly platform (2004), J. Mol. Biol., 344, 813-826.
Organisms: Homo sapiens
Natural substrates and products: ATP + H2O -> ADP + phosphate
KM: 0.19 mM for ATP (25°C)
Names used: Hsp90

Zhang, Z.; Quick, M.K.; Kanelakis, K.C.; Gijzen, M.; Krishna, P. Characterization of a plant homolog of hop, a cochaperone of hsp90 (2003), Plant Physiol., 131, 525-535.
Organisms: Glycine max
Natural substrates and products: ATP + H2O -> ADP + phosphate
Inhibitors (-): cochaperone GmHop-1 may play a role in Hsp90 regulation
Names used: Hsp90

Matambo, T.S.; Odunuga, O.O.; Boshoff, A.; Blatch, G.L. Overproduction, purification, and characterization of the Plasmodium falciparum heat shock protein 70 (2004), Protein Expr. Purif., 33, 214-222.
Organisms: Plasmodium falciparum
Natural substrates and products: ATP + H2O -> ADP + phosphate
KM: 0.62 mM for ATP (37°C, pH 8.0)
kcat: 0.017 s-1 for ATP (37°C, pH 8.0)
Subunits: monomer (1 * 70000, SDS-PAGE, recombinant PfHsp70)
Molecular weight: 70000 Da (1 * 70000, SDS-PAGE, recombinant PfHsp70); 73500 Da (gel filtration)
Cloning: expression of His-tagged PfHsp70 in Escherichia coli
Purification: recombinant PfHsp70, nickel-chelating Sepharose affinity chromatography
Names used: PfHsp70

Boshoff, A.; Hennessy, F.; Blatch, G.L. The in vivo and in vitro characterization of DnaK from Agrobacterium tumefaciens RUOR (2004), Protein Expr. Purif., 38, 161-169.
Organisms: Agrobacterium tumefaciens
Natural substrates and products: ATP + H2O -> ADP + phosphate
KM: 0.062 mM for ATP
Cloning: expression in Escherichia coli
Purification: recombinant DnaK
Names used: DnaK

Li, J.; Sha, B. Crystal structure of the E. coli Hsp100 ClpB N-terminal domain (2003), Structure, 11, 323-328.
Organisms: Escherichia coli
Natural substrates and products: ATP + H2O -> ADP + phosphate
Crystal structure: crystals of ClpB diffract to 1.95 A
Names used: ClpB; Hsp100

Worrall, L.; Walkinshaw, M.D. Crystallization and X-ray data analysis of the 10 kDa C-terminal lid subdomain from Caenorhabditis elegans Hsp70 (2006), Acta Crystallogr. Sect. F, 62, 938-943.
Organisms: Caenorhabditis elegans
Crystal structure: hanging-drop vapour-diffusion method. Crystals of the C-terminal 10 kDa helical lid domain (residues 542640) from a Caenorhabditis elegans Hsp70 homologue, diffract X-rays to 3.4 A, crystals belong to space group I2(1)2(1)2(1), with unit-cell parameters a = b = 197, c = 200 A
Names used: Hsp70

Sharp, S.; Workman, P. Inhibitors of the HSP90 molecular chaperone: current status (2006), Adv. Cancer Res., 95, 323-348.
Organisms: Homo sapiens
Natural substrates and products: ATP + H2O -> ADP + phosphate (hsp90 is responsible for controlling the conformation, stability, activation, intracellular disposition, and proteolytic turnover of numerous important proteins that are involved in cell growth differentiation and survival)
Substrates and products: ATP + H2O -> ADP + phosphate
Inhibitors (-): 17-(allylamino)-17-demethoxygeldanamycin; 17-allylamino-17-demethoxygeldanamycin hydroquinone hydrochloride; 17-dimethylaminoethylamino-17-demethoxygeldanamycin hydrochloride; cisplatin; CNF1010; geldanamycin (inhibits hsp90 function in vitro at low micromolar concentrations via the interaction with the N-terminal ATP-binding domain of Hsp90, which results in destabilization of oncogenic client proteins via the proteasomal degradation pathway); mycograb; novobiocin (analogs); radicicol (and oxime drivatives)
Application: medicine (Hsp90 is a molecular target for cancer therapy)
Names used: heat shock protein 90; Hsp90

Deane, E.E.; Woo, N.Y. Cloning and characterization of the hsp70 multigene family from silver sea bream: Modulated gene expression between warm and cold temperature acclimation (2005), Biochem. Biophys. Res. Commun., 330, 776-783.
Organisms: Rhabdosargus sarba
Protein: hsp70 (Q596W8), hsc70 (Q596W9) (hsp70 (Q596W8): i.e. goldlined seabream, i.e. Sparus sarba)
Source tissue: liver (upon acute heat shock, the transcript abundance of hsc70 increases 1.7fold. The chronic acclimation of sea bream to cold temperature (12°C) results in an down-regulation of hsp70 in comparison to levels in sea bream kept at a warmer temperature (25°C)); liver (upon acute heat shock, the transcript abundance of hsp70 increases 6.7fold. The chronic acclimation of sea bream to cold temperature (12°C) results in an upregulation of hsp70 in comparison to levels in sea bream kept at a warmer temperature (25°C))
Names used: heat shock cognate 70; heat shock protein-70; Hsc70; Hsp70; inducible heat shock protein 70

Wadhwa, R.; Takano, S.; Kaur, K.; Aida, S.; Yaguchi, T.; Kaul, Z.; Hirano, T.; Taira, K.; Kaul, S.C. Identification and characterization of molecular interactions between mortalin/mtHsp70 and HSP60 (2005), Biochem. J., 391, 185-190.
Organisms: Homo sapiens
Localisation: mitochondrion
Source tissue: fibroblast (overexpression of mortalin/mtHsp70 extends the in vitro lifespan of normal human fibroblasts); osteosarcoma cell (knock-down of mortalin/mtHsp70 causes their growth arrest)
Names used: mitochondrial hsp70; mortalin/mtHsp70

Li, J.; Wu, Y.; Qian, X.; Sha, B. Crystal structure of yeast Sis1 peptide-binding fragment and Hsp70 Ssa1 C-terminal complex (2006), Biochem. J., 398, 353-360.
Organisms: Saccharomyces cerevisiae
Variants: K199N (missense Sis1 mutant exhibits greatly reduced binding affinity for the Ssa1 lid domain); K202N (missense Sis1 mutant exhibits greatly reduced binding affinity for the Ssa1 lid domain); K214N (missense Sis1 mutant exhibits greatly reduced binding affinity for the Ssa1 lid domain)
Crystal structure: crystal structure of yeast Sis1 peptide-binding fragment and Hsp70 Ssa1 C-terminal complex, hanging drop vapour diffusion method, with the mother liquid containing 100 mM Tris/HCl, pH 7.0 and 42.5%(w/v) (NH4)2SO4. The crystals belong to the space group of P4(1)2(1)2 with the cell parameters of a = 112.17 A and c = 171.31 A
Names used: Hsp40; Hsp70

Mosser, D.D.; Ho, S.; Glover, J.R. Saccharomyces cerevisiae Hsp104 enhances the chaperone capacity of human cells and inhibits heat stress-induced proapoptotic signaling (2004), Biochemistry, 43, 8107-8115.
Organisms: Saccharomyces cerevisiae
Substrates and products: ATP + H2O -> ADP + phosphate
Cloning: Hsp104 is expressed as a transgene in a human leukemic T-cell line (PEER). Hsp104 inhibited heat-shock-induced loss of viability in PEER cells, and Hsp104 cooperates with endogenous human Hsp70 and Hsc70 molecular chaperones and their J-domain-containing cochaperones Hdj1 and Hdj2 to produce a functional hybrid bichaperone network capable of refolding aggregated luciferase. Hsp104 shuttles across the nuclear envelope and enhances the chaperoning capacity of both the cytoplasm and nucleoplasm of intact cells
Names used: Hsp104

Chesnokova, L.S.; Witt, S.N. Switches, catapults, and chaperones: Steady-state kinetic analysis of Hsp70-substrate interactions. [Erratum to document cited in CA143:262085] (2005), Biochemistry, 44, 13224.
Organisms: Escherichia coli
Substrates and products: ATP + H2O -> ADP + phosphate (ATP binding drives the chaperone in one direction and peptide binding pushes the chaperone back in the opposite direction (and thus increases Km))
KM: 0.052 mM for ATP
Names used: DnaK; Hsp70 chaperone

Tanaka, N.; Nakao, S.; Chatellier, J.; Tani, Y.; Tada, T.; Kunugi, S. Effect of the polypeptide binding on the thermodynamic stability of the substrate binding domain of the DnaK chaperone (2005), Biochim. Biophys. Acta, 1748, 1-8.
Organisms: Escherichia coli
Thermal stability: while the thermal unfolding of the beta-domain of DnaK384-638 is composed of two transitions in the presence of GdnHCl, the beta-domain of the substrate bound DnaK384-638 exhibits a single symmetrical DSC peak in the same condition
Names used: DnaK chaperone

Brough, P.A.; Barril, X.; Beswick, M.; Dymock, B.W.; Drysdale, M.J.; Wright, L.; Grant, K.; Massey, A.; Surgenor, A.; Workman, P. 3-(5-Chloro-2,4-dihydroxyphenyl)-pyrazole-4-carboxamides as inhibitors of the Hsp90 molecular chaperone (2005), Bioorg. Med. Chem. Lett., 15, 5197-5201.
Organisms: Homo sapiens
Inhibitors (-): 3-(5-chloro-2,4-dihydroxyphenyl)-N-(4-fluorophenyl)-4H-pyrazole-4-carboxamide; 3-(5-chloro-2,4-dihydroxyphenyl)-N-(4-methoxyphenyl)-4H-pyrazole-4-carboxamide; 3-(5-chloro-2,4-dihydroxyphenyl)-N-[3-(trifluoromethyl)phenyl]-4H-pyrazole-4-carboxamide; N-(4-acetylphenyl)-3-(5-chloro-2,4-dihydroxyphenyl)-4H-pyrazole-4-carboxamide
Names used: Hsp90alpha

Zippay, M.L.; Place, S.P.; Hofmann, G.E. The molecular chaperone Hsc70 from a eurythermal marine goby exhibits temperature insensitivity during luciferase refolding assays (2004), Comp. Biochem. Physiol. A, 138A, 1-7.
Organisms: Gillichthys mirabilis
Substrates and products: ATP + H2O -> ADP + phosphate (refolding of thermally denatured liciferase)
Source tissue: muscle (white)
Temperature optimum: 10-35 °C (the refolding level is 2fold higher at 35°C than at 10°C)
Thermal stability: 60 °C (1 h, activity decreases to 19%)
Names used: Hsc70

Takle, H.; McLeod, A.; Andersen, O. Cloning and characterization of the executioner caspases 3, 6, 7 and Hsp70 in hyperthermic Atlantic salmon (Salmo salar) embryos (2006), Comp. Biochem. Physiol. B Biochem. Mol. Biol., 144, 188-198.
Organisms: Salmo salar
Source tissue: embryo (hyperthermiy causes a 2-2.5fold increase in the mRNA expression of the heat shock protein Hsp70)
Names used: heat shock protein; Hsp70

Kourtidis, A.; Scouras, Z.G. Analysis and characterization of the transcriptional unit of a new Mytilus galloprovincialis (Mollusca: Bivalvia) hsp70 gene (2005), DNA Seq., 16, 36-43.
Organisms: Mytilus galloprovincialis
Localisation: cytoplasm
Names used: Hsp70

Moro, F.; Fernandez-Saiz, V.; Slutsky, O.; Azem, A.; Muga, A. Conformational properties of bacterial DnaK and yeast mitochondrial Hsp70. Role of the divergent C-terminal alpha-helical subdomain (2005), FEBS J., 272, 3184-3196.
Organisms: Escherichia coli, Saccharomyces cerevisiae
Substrates and products: ATP + H2O -> ADP + phosphate [Escherichia coli, Saccharomyces cerevisiae]
Variants: construction of DnaK /mtHsp70 chimeras by replacing different regions of the DnaK (from Escherichia coli) peptide-binding domain with those of mtHsp70 (from Saccharomyces cerevisiae) results in chimeric proteins that: (a) are not able to support growth of an Escherichia coli DnaK deletion strain at stress temperatures (e.g. 42°C), (b) show increased accessibility and decreased thermal stability of the peptide-binding pocket, and (c) have reduced activation by bacterial, but not mitochondrial cochaperones, as compared with DnaK [Escherichia coli, Saccharomyces cerevisiae]
Names used: DnaK [Escherichia coli]; Hsp70 [Saccharomyces cerevisiae]

Groemping, Y.; Seidel, R.; Reinstein, J. Balance of ATPase stimulation and nucleotide exchange is not required for efficient refolding activity of the DnaK chaperone (2005), FEBS Lett., 579, 5713-5717.
Organisms: Thermus thermophilus
Substrates and products: ATP + H2O -> ADP + phosphate (no correlation of a pronounced ATPase stimulation with chaperone activity using renaturation of GdnHCl denatured firefly luciferase)
Names used: DnaK chaperone

Brunt, S.A.; Silver, J.C. Molecular cloning and characterization of two different cDNAs encoding the molecular chaperone Hsp90 in the oomycete Achlya ambisexualis (2004), Fungal Genet. Biol., 41, 239-252.
Organisms: Achlya ambisexualis
Source tissue: mycelium (transcripts that differ slightly in size (2.8 and 2.9 kb) are present in heat-shocked mycelia. ONly the 2.8 kb transcripts are seen in vegetative mycelia and in mycelia undergoing antheridiol-induced differentiation. Two different hsp90 cDNAs are isolated and characterized. Although nearly identical, an additional eight nucleotide sequence is present at the end of the 3'UTP of one of the two cDNAs.Hsp90 transcripts lacking this sequence are present in vegetative mycelia and the levels of these transcripts increase in both heat-shocked and hormone-treated mycelia)
Molecular weight: two hsp90 cDNA proteins (86000 Da and 84000 Da). The difference in mass of the two Hsp90 isoforms, is due at least in part, to different levels of phosphoserine residues
Cloning: two different hsp90 cDNAs are isolated and characterized. Although nearly identical, an additional eight nucleotide sequence is present at the end of the 3'UTP of one of the two cDNAs
Names used: chaperone hsp90; Hsp90

Yamashita, M.; Hirayoshi, K.; Nagata, K. Characterization of multiple members of the HSP70 family in platyfish culture cells: molecular evolution of stress protein HSP70 in vertebrates (2004), Gene, 336, 207-218.
Organisms: Xiphophorus maculatus
Protein: HSC70 (Q8UWM8), HSP70-2 (Q8UWM9), HSP70-1 (Q8UWN0)
Localisation: cytosol (heat-shock cognate protein 70); cytosol (heat-shock protein 70)
Source tissue: fibroblast (fibroblast cell line EHS from the tail fin, heat-shock cognate protein 70); fibroblast (fibroblast cell line EHS from the tail fin, heat-shock protein 70)
Cloning: heat-shock cognate protein 70; heat-shock protein 70
Names used: heat-shock cognate protein 70; heat-shock protein 70; Hsc70; Hsp70; HSP70.1; HSP70.2

Cheng, Q.; Hallmann, A.; Edwards, L.; Miller, S.M. Characterization of a heat-shock-inducible hsp70 gene of the green alga Volvox carteri (2006), Gene, 371, 112-120.
Organisms: Volvox carteri
Natural substrates and products: ATP + H2O -> ADP + phosphate (hsp70A is highly inducible by heat shock and participates in asymmetric cell division)
Localisation: cytoplasm (hsp70A is the only gene in the genome that encodes a cytoplasmic hsp70)
Names used: Hsp70

Ravaux, J.; Toullec, J.Y.; Leger, N.; Lopez, P.; Gaill, F.; Shillito, B. First hsp70 from two hydrothermal vent shrimps, Mirocaris fortunata and Rimicaris exoculata: Characterization and sequence analysis (2006), Gene, 386, 162-172.
Organisms: Mirocaris fortunata, Rimicaris exoculata
Protein: A1XQQ5 [Mirocaris fortunata]; A1XQQ6 [Rimicaris exoculata]
Natural substrates and products: ATP + H2O -> ADP + phosphate (inducible enzyme) [Rimicaris exoculata]; ATP + H2O -> ADP + phosphate (constitutive enzyme) [Mirocaris fortunata]
Localisation: cytoplasm [Rimicaris exoculata]
Names used: 70 kD heat shock protein [Mirocaris fortunata, Rimicaris exoculata]; Hsp70 [Rimicaris exoculata]

Newton-Howes, J.; Heath, D.D.; Shoemaker, C.B.; Grant, W.N. Characterisation and expression of an Hsp70 gene from Parastrongyloides trichosuri (2006), Int. J. Parasitol., 36, 467-474.
Organisms: Parastrongyloides trichosuri
Source tissue: Hsp70 is expressed at readily detectable levels in all developmental stages of both the parasitic and free-living Parastrongyloides trichosuri life cycles
Names used: Pt-Hsp70

Boesl, B.; Grimminger, V.; Walter, S. Substrate binding to the molecular chaperone Hsp104 and its regulation by nucleotides (2005), J. Biol. Chem., 280, 38170-38176.
Organisms: Saccharomyces cerevisiae
Substrates and products: ATP + H2O -> ADP + phosphate (Hsp104 mediates the solubilization of aggregated proteins in an ATP-dependent process assisted by the Hsp70/40 system. The affinity of Hsp104 toward polypeptides is regulated by nucleotides. In the presence of ATP or adenosine-5 -O -(3-thiotriphosphate), the chaperone forms complexes with reduced,carboxymethylated alpha-lactalbumin (RCMLa), a permanently unfolded model substrate. No binding is observed in the presence of ADP. The occupation of the N-terminally located nucleotide-binding domain with ATP seems to be crucial for substrate interaction. When ATP binding to this domain is impaired by mutation,Hsp104 loses its ability to interact with RCMLa. Upon association with a polypeptide,a conformational change occurs within Hsp104 that strongly reduces the dynamics of nucleotide exchange and commits the bound polypeptide to ATP hydrolysis)
kcat: 0.0194 s-1 for ATP (wild-type enzyme)
Variants: K218T (mutation results in complete loss of polypeptide binding)
Subunits: hexamer
Molecular weight: 611000 Da (sedimentation equilibrium analysis)
Names used: Hsp104

Swain, J.F.; Schulz, E.G.; Gierasch, L.M. Direct comparison of a stable isolated Hsp70 substrate-binding domain in the empty and substrate-bound states (2006), J. Biol. Chem., 281, 1605-1611.
Organisms: Escherichia coli
Molecular weight: the isolated beta-subdomain,a DnaK substrate-binding domain fragment retaining a portion of the alpha-helical subdomain but harboring mutations that abrogate self-binding is well folded and stable in the empty state and binds peptides with high affinity. When this stable substrate-binding domain and the native ATPase domain are linked in a two-domain construct, the protein is allosterically functional. The two domains of the two-domain construct do not interact, even in the presence of peptide. Nucleotide is necessary to establish allosteric signaling between the domains
Names used: Hsp70

Andersson, F.I.; Blakytny, R.; Kirstein, J.; Turgay, K.; Bukau, B.; Mogk, A.; Clarke, A.K. Cyanobacterial ClpC/HSP100 protein displays intrinsic chaperone activity (2006), J. Biol. Chem., 281, 5468-5475.
Organisms: Synechococcus elongatus
Natural substrates and products: ATP + H2O -> ADP + phosphate
Substrates and products: ATP + H2O -> ADP + phosphate (SyClpC displays intrinsic chaperone activity in vitro, first by preventing aggregation of unfolded polypeptides and second by resolubilizing and refolding aggregated proteins into their native structures. The refolding activity of SyClpC is enhanced 3fold in presence of Bacillus subtilis ClpC adaptor protein MecA)
Activators (+): Bacillus subtilis ClpC adaptor protein MecA (the refolding activity of SyClpC is enhanced 3fold in presence of Bacillus subtilis ClpC adaptor protein MecA); L-cysteine (stimulates 2fold)
pH optimum: 7-8 (ATP hydrolysis)
pH range: 6.5-8.5 (pH 6.5: about 50% of maximal activity, pH 8.5: about 75% of maximal activity)
Temperature optimum: 37-45 °C (ATP hydrolysis)
Temperature range: 34-47 °C (about 60% of maximal activity at 34°C and at 47°C)
Cloning: Escherichia coli-based overexpression system
Purification: recombinant
Names used: SyClpC

Wegele, H.; Wandinger, S.K.; Schmid, A.B.; Reinstein, J.; Buchner, J. Substrate transfer from the chaperone Hsp70 to Hsp90 (2006), J. Mol. Biol., 356, 802-811.
Organisms: Homo sapiens
Natural substrates and products: ATP + H2O -> ADP + phosphate (Hsp70 together with the two effector proteins Ydj1 and Sti1 exhibits chaperone activity towards luciferase. Sti1/Hop is essential for the transfer of non-native proteins from Hsp70 to Hsp90)
Names used: Hsp70

Targosz, A.; Pierzchalski, P.; Krawiec, A.; Szczyrk, U.; Brzozowski, T.; Konturek, S.J.; Pawlik, W.W. Helicobacter pylori inhibits expression of heat shock protein 70 (HSP70) in human epithelial cell line. Importance of Cag A protein (2006), J. Physiol. Pharmacol., 57, 265-278.
Organisms: Homo sapiens
Source tissue: MKN-7 cell (Helicobacter pylori (cagA+, vacA+) and Hp (cagA-, vacA-) inhibit expression of HSP70 in gastric carcinoma MKN7 cells independently of the presence or absence of cagA genes)
Names used: heat shock protein 70; Hsp70

Sjoegren, L.L.; MacDonald, T.M.; Sutinen, S.; Clarke, A.K. Inactivation of the clpC1 gene encoding a chloroplast Hsp100 molecular chaperone causes growth retardation, leaf chlorosis, lower photosynthetic activity, and a specific reduction in photosystem content (2004), Plant Physiol., 136, 4114-4126.
Organisms: Arabidopsis thaliana
Natural substrates and products: inactivation of the clpC1 gene encoding a chloroplast Hsp100 molecular chaperone causes growth retardation, leaf chlorosis, lower photosynthetic activity, and a specific reduction in photosystem content
Localisation: chloroplast
Names used: ClpC; Hsp100

Chang, L.; Bertelsen, E.B.; Wisen, S.; Larsen, E.M.; Zuiderweg, E.R.; Gestwicki, J.E. High-throughput screen for small molecules that modulate the ATPase activity of the molecular chaperone DnaK (2008), Anal. Biochem., 372, 167-176.
Organisms: Escherichia coli
Protein: isoform DnaK
Substrates and products: ATP + H2O -> ADP + phosphate
Activators (+): geranylgeraniol (presence of peptide NRLLLTG eliminates stimulatory effect); NRLLLTG (peptide binding to the substrate-binding site. Stimulates ATPase activity, eliminates stimulatory effect of geranylgeraniol)
Inhibitors (-): 5-[1-[(6-[5-[(benzyloxy)carbonyl]-4-biphenyl-4-yl-6-methyl-2-oxo-3,4-dihydropyrimidin-1(2H)-yl]hexanoyl)(hexyl)amino]-2-[(1E)-butylideneamino]-2-oxoethyl]-2-(carboxymethoxy)benzoic acid; 6-[5-[(benzyloxy)carbonyl]-4-(4-cyclohexylphenyl)-6-methyl-2-oxo-3,4-dihydropyrimidin-1(2H)-yl]hexanoic acid (IC50 value about 0.12-0.2 mM); 6-[5-[(benzyloxy)carbonyl]-4-biphenyl-4-yl-6-methyl-2-oxo-3,4-dihydropyrimidin-1(2H)-yl]hexanoic acid (IC50 value about 0.12-0.2 mM); methyl 4-(naphthalen-2-yl)-2-oxo-6-(phenoxymethyl)-1,2,3,4-tetrahydropyrimidine-5-carboxylate (IC50 value about 0.12 -0.2 mM)
IC50: 0.065 mM for 5-[1-[(6-[5-[(benzyloxy)carbonyl]-4-biphenyl-4-yl-6-methyl-2-oxo-3,4-dihydropyrimidin-1(2H)-yl]hexanoyl)(hexyl)amino]-2-[(1E)-butylideneamino]-2-oxoethyl]-2-(carboxymethoxy)benzoic acid (pH 7.4, 37°C, presence of peptide NRLLLTG); 0.13 mM for 5-[1-[(6-[5-[(benzyloxy)carbonyl]-4-biphenyl-4-yl-6-methyl-2-oxo-3,4-dihydropyrimidin-1(2H)-yl]hexanoyl)(hexyl)amino]-2-[(1E)-butylideneamino]-2-oxoethyl]-2-(carboxymethoxy)benzoic acid (pH 7.4, 37°C)
kcat: 0.002 s-1 for ATP (pH 7.4, 37°C); 0.0075 s-1 for ATP (pH 7.4, 37°C, presence of 0.0009 mM GrpE protein); 0.0083 s-1 for ATP (pH 7.4, 37°C, presence of 0.00097 mM DnaJ protein); 0.0125 s-1 for ATP (pH 7.4, 37°C, presence of 0.00048 mM DnaJ and 0.0009 mM GrpE proteins); 0.0157 s-1 for ATP (pH 7.4, 37°C, presence of 0.00097 mM DnaJ and 0.00091 mM GrpE proteins); 0.167 s-1 for ATP (pH 7.4, 37°C, presence of 0.00097 mM DnaJ and 0.0018 mM GrpE proteins)
Specific activity: high-throughput screening method in 96-well plates for ATPase activity of DnaK. Screening of potential inhibitors
Application: analysis (high-throughput screening method in 96-well plates for ATPase activity of DnaK. Screening of potential inhibitors)

Nagy, M.; Akoev, V.; Zolkiewski, M. Domain stability in the AAA+ ATPase ClpB from Escherichia coli (2006), Arch. Biochem. Biophys., 453, 63-69.
Organisms: Escherichia coli
Variants: F105W/W462F/W543F mutant constructed for thermodynamic analysis. Similar to wild-type, variant efficiently forms oligomers at high protein concentration, and shows ATPase activity; F276W/W462F/W543F mutant constructed for thermodynamic analysis. Similar to wild-type, variant efficiently forms oligomers at high protein concentration, and shows ATPase activity; F603W/W462F/W543F mutant constructed for thermodynamic analysis. Similar to wild-type, variant efficiently forms oligomers at high protein concentration, and shows ATPase activity; W462F mutant constructed for thermodynamic analysis. Similar to wild-type, variant efficiently forms oligomers at high protein concentration, and shows ATPase activity; W462F/W543F mutant constructed for thermodynamic analysis. Similar to wild-type, variant efficiently forms oligomers at high protein concentration, and shows ATPase activity; W543F mutant constructed for thermodynamic analysis. Similar to wild-type, variant efficiently forms oligomers at high protein concentration, and shows ATPase activity; Y251W/W462F/W543F mutant constructed for thermodynamic analysis. Similar to wild-type, variant efficiently forms oligomers at high protein concentration, and shows ATPase activity; Y812/W462F/W543F mutant constructed for thermodynamic analysis. Similar to wild-type, variant efficiently forms oligomers at high protein concentration, and shows ATPase activity
Subunits: heptamer ClpB is monomeric in high ionic-strength buffers of 0.2-0.3 M KCl, whereas heptameric ClpB predominates at low ionic strength. The small domain of the C-terminal AAA+ module and the coiled-coil domain are destabilized in the oligomeric form; monomer ClpB is monomeric in high ionic-strength buffers of 0.2-0.3 M KCl, whereas heptameric ClpB predominates at low ionic strength. The small domain of the C-terminal AAA+ module and the coiled-coil domain are destabilized in the oligomeric form
Organism: isoform ClpB

Mao, Y.; Deng, A.; Qu, N.; Wu, X. ATPase domain of Hsp70 exhibits intrinsic ATP-ADP exchange activity (2006), Biochemistry (Moscow), 71, 1222-1229.
Organisms: Bos taurus
Protein: isoform Hsp70
Substrates and products: ADP + ATP -> ATP + ADP (transfer of gamma-phosphate with acid-stable autophosphorylation at residue T204 of the isolated ATPase domain)
Source tissue: brain
Subunits: x * 44000, ATPase-domain, purified from Hsp70 after limited proteolysis
Molecular weight: 44000 Da (x * 44000, ATPase-domain, purified from Hsp70 after limited proteolysis)
Purification: isolation of the 44-kDa ATPase domain after limited proteolysis

Hawkins, T.A.; Haramis, A.; Etard, C.; Prodromou, C.; Vaughan, C.K.; Ashworth, R.; Ray, S.; Behra, M.; Holder, N.; Talbot, W.S.; Pearl, L.H.; Strahle, U.; Wilson, S.W. The ATPase-dependent chaperoning activity of Hsp90a regulates thick filament formation and integration during skeletal muscle myofibrillogenesis (2008), Development, 135, 1147-1156.
Organisms: Danio rerio
Protein: isoform Hsp90a
Variants: in slothu45 mutant, the initial steps in sarcomere assembly take place, but thick filaments are absent and filamentous I-Z-I brushes fail to align or adopt correct spacing. The mutation only affects skeletal muscle and mutant embryos show no other obvious phenotypes. Phenotype is due to mutation in one copy of a tandemly duplicated hsp90a gene disrupting the chaperoning function through interference with aTPase activity. Loss of Hsp90a function leads to the downregulation of genes encoding sarcomeric proteins and upregulation of hsp90a and several other genes encoding proteins that may act with Hsp90a during sarcomere assembly
Names used: Hsp90a

Weitzmann, A.; Baldes, C.; Dudek, J.; Zimmermann, R. The heat shock protein 70 molecular chaperone network in the pancreatic endoplasmic reticulum - a quantitative approach (2007), FEBS J., 274, 5175-5187.
Organisms: Canis lupus familiaris
Protein: isoform BiP
Localisation: microsome
Source tissue: pancreas
Subunits: dissection of the BiP molecular network. Protein Grp170 is the major nucleotide exchange factor for BiP, and endoplasmic reticulum-resident J-domain protein 1 plus endoplasmic reticulum-resident J-domain protein 2/Sec63 are prime candidates for cochaperones of BiP in protein transport in the pancreas

Loovers, H.M.; Guinan, E.; Jones, G.W. Importance of Hsp70 ATPase domain in yeast prion propagation (2007), Genetics, 175, 621-630.
Organisms: Saccharomyces cerevisiae
Protein: isoform Hsp70
Natural substrates and products: regulation of Hsp70 Ssa chaperone ATP hydrolysis is involved in prion propagation
Variants: identification of 25 mutations within the two major cytosolic Hsp70-SSa molecular chaperones that impair the propagation of the [PSI+] prion. All but one mutation are located within the ATPase domain, and only mutation SSA2-A176T has major effects on growth rate

Boshoff, A.; Stephens, L.L.; Blatch, G.L. The Agrobacterium tumefaciens DnaK: ATPase cycle, oligomeric state and chaperone properties (2008), Int. J. Biochem. Cell Biol., 40, 804-812.
Organisms: Agrobacterium tumefaciens
Protein: isoform DnaK
Substrates and products: ATP + H2O -> ADP + phosphate (ATP hydrolysis is the rate limiting step in the ATPase cycle of DnaK); DnaK is very effective in preventing thermal aggregation of malate dehydrogenase
Variants: V431F (mutant is unable to suppress the thermosensitivity of an Escherichia coli dnak103 deletion strain. Mutant is able to prevent the thermal aggregation of malate dehydrogenase)
Subunits: the C-terminal alpha-helical subdomain is involved in higher order associations, while the substrate binding domain is possibly involved in dimerisation